References for The Putative Ca2+ Uniporter (GC1qR) Family (TC 9.B.103)

GutiƩrrez-Aguilar, M., P.J. Klutho, R. Aguayo-Ortiz, L. Song, and C.P. Baines. (2024). Endogenous complement 1q binding protein (C1qbp) regulates mitochondrial permeability transition and post-myocardial infarction remodeling and dysfunction. J Mol. Cell Cardiol 196: 1-11.
Starkov, A.A. (2010). The molecular identity of the mitochondrial Ca2+ sequestration system. FEBS J. 277: 3652-3663.